Wnt cell signaling pathwayIn the absence of a Wnt ligand, Beta-catenin is degraded by a destruction complex
Translational drugs targeting cancer stem cells in triple-negative breast cancer. Felipe P. de Oliveira, et al. Mol Ther Oncol. 2025 Sep 18;33(3). PMC12269295, F3

Wnt cell signaling pathwayIn the absence of a Wnt ligand, β-catenin is degraded by a destruction complex. When Wnt binds to the Frizzled receptor and the coreceptor LRP, this complex is inhibited, allowing β-catenin to accumulate in the cytoplasm and be translocated to the nucleus, where it activates the transcription of genes related to cell development, protection, and differentiation

Automatic matches of the figure's words to Homo sapiens gene names (unchecked): LRP6, LRP5, CTNNB1, TNKS
